Streptozocin Drug Metabolism (PW132415)

Organism: Homo sapiens
Category: Metabolic

Summary
Streptozocin is a drug that is not metabolized by the human body as determined by current research and biotransformer analysis. Streptozocin passes through the liver and is then excreted from the body mainly through the kidney.

Proteins
Solute carrier organic anion transporter family member 1B1 (SLCO1B1, Q9Y6L6)

Compounds and other labels in the diagram
Liver; Streptozocin

References
PMID 29126136